CAZyme families acting on chitosan

Family to substrate map curated by dbCAN from CAZy.

GH2: exo-beta-glucosaminidase (EC 3.2.1.165); acts on chitosan or chitosan oligosaccharides (nonacetylated chitin)
GH46: chitosanase (EC 3.2.1.132)
GH5: chitosanase (EC 3.2.1.132)
GH7: chitosanase (EC 3.2.1.132)
GH75: chitosanase (EC 3.2.1.132)
GH8: chitosanase (EC 3.2.1.132)
GH80: chitosanase (EC 3.2.1.132)
GH9: exo-beta-glucosaminidase (EC 3.2.1.165); acts on chitosan or chitosan oligosaccharides
GH3: chitosan endo-b-1,4-N-glucosaminase (EC 3.2.1.132)